Pathway figure: Palmitoylation of EGFR, VEGFR, ER and GP130
Paper: S-palmitoylation: a novel insight in the development and immunotherapy of oral squamous cell carcinoma. Xue-ting Yuan, et al. J Cancer. 2025;16(9). PMC12243992, F2
Text mining of the figure suggests these Homo sapiens genes: GRB2, EGFR, RAB27A, ZDHHC13, IL11, ZDHHC3

Caption: Palmitoylation of EGFR, VEGFR, ER and GP130. A. Palmitoylation of the epidermal growth factor receptor (EGFR) results in a decreased association with the adaptor protein Grb2, which plays a pivotal role in mediating mitogen-activated protein kinase (MAPK) signalling. Conversely, there is an increase in the association between palmitoylated EGFR and p85, the regulatory subunit crucial for the phosphoinositide 3-kinase (PI3K) signalling pathway. Additionally, ras-related protein rab-27A (RAB27A) is posited to regulate zinc finger DHHC-type containing (ZDHHC)13, potentially influencing the palmitoylation process of EGFR. B. The stability of vascular endothelial growth factor receptor 1 (VEGFR1) is maintained through the actions of palmitoyltransferase ZDHHC3 and depalmitoylase acyl protein thioesterase (APT1), which serve as critical modulators. A deficiency in palmitoylation escalates the trafficking of VEGFR1 to lysosomes, leading to its degradation and affecting vascular morphogenesis. Furthermore, RAB27A is delineated as an upstream regulator in the palmitoylation process of VEGFR1. C. The palmitoylation of oestrogen receptor alpha (ERα) facilitates its association with the plasma membrane and its interaction with caveolin-1, a membrane protein, which is instrumental in triggering nongenomic activities, including the activation of various signalling pathways and promotion of cell proliferation. D. The localisation of ERβ at the plasma membrane and its interaction with caveolin-1 are contingent upon its palmitoylation. The ERβ-oestradiol (E2) complex's association with caveolin-1 is pivotal for the activation of the p38 mitogen-activated protein kinase pathway, subsequently initiating a pro-apoptotic cascade that includes the activation of caspase-3 and the cleavage of poly (ADP-ribose) polymerase. E. Interleukin 11 (IL-11) activates JAK-STAT3 signalling via the IL-11 receptor alpha subunit/glycoprotein 130 (GP130) receptors, subsequently enhance tumour metastasis. Palmitoylation of GP130 mediated its localisation on the membrane surface
